A human disease entry

[Genes]
- (BS) BLM (BLM RecQ like helicase)
- (WS) WRN (WRN RecQ like helicase)
- (RTS2/RAPADILINO/BGS) RECQL4 (RecQ like helicase 4)

[Pathways]
- Fanconi anemia pathway (hsa03460)
- Homologous recombination (hsa03440)

[Networks]
- Double-strand break repair (nt06506)

This disease is Defects in RecQ helicases.
KEGG disease H00296
Category: Congenital malformation

RecQ helicases have crucial roles in the maintenance of genome stability. In humans, it is known that deficiencies in three of the five human RecQ helicases cause genetic disorders characterized by cancer predisposition, premature aging and developmental abnormalities. These disorders are Bloom's syndrome (BS), Werner's syndrome (WS), and Rothmund-Thomson syndrome (RTS), which are caused by mutations in BLM, WRN and RECQL4, respectively. Despite the apparent structural and biochemical similarities between the BLM, WRN and RECQL4 proteins, the phenotypes of BS, WS and RTS are different, suggesting that each disease pathway is functionally distinct to some extent. BS is characterized by most prominently, a predisposition to all types of cancers. WS is characterized by the premature development of features that resemble aging. RTS is characterized by skin and skeletal abnormalities, signs of premature aging, and cancer predisposition, especially to osteosarcomas. Recent research has shown many connections between all three proteins and the regulation of excess HR (Homologous recombination). It was also indicated that BLM is involved in repair of stalled DNA replication forks, and that WRN is required for telomere maintenance. Mutations in RECQL4 also associate with 2 additional syndromes, Rapadilino and Baller-Gerold syndrome.

[Subgroups]
- Bloom's syndrome (BS)
- Werner's syndrome (WS)
- Rothmund-Thomson syndrome (RTS)
- RAPADILINO syndrome
- Baller-Gerold syndrome (BGS)

[Classification]
- Human diseases in ICD-11 classification > 04 Diseases of the immune system > Primary immunodeficiencies > 4A01  Primary immunodeficiencies due to disorders of adaptive immunity
- Pathway-based classification of diseases > Replication and repair > nt06506  Double-strand break repair

[Comment]
- Disorder of DNA repair system

[Cross-references]
- ICD-11: 4A01.31
- MeSH: C536788
- OMIM: 218600

[References]
- Mohaghegh P and Hickson ID. Premature aging in RecQ helicase-deficient human syndromes. Int J Biochem Cell Biol 34:1496-501 (2002) doi:10.1016/S1357-2725(02)00039-0
- Ouyang KJ et al. Homologous recombination and maintenance of genome integrity: Cancer and aging through the prism of human RecQ helicases. Mech Ageing Dev 129:425-40 (2008) doi:10.1016/j.mad.2008.03.003
- Hanada K and Hickson ID. Molecular genetics of RecQ helicase disorders. Cell Mol Life Sci 64:2306-22 (2007) doi:10.1007/s00018-007-7121-z
- Van Maldergem L et al. Revisiting the craniosynostosis-radial ray hypoplasia association: Baller-Gerold syndrome caused by mutations in the RECQL4 gene. J Med Genet 43:148-52 (2006) PMID:15964893 [BGS]
